Pathway figure: Chemical Biology of H2S Signaling through Persulfidation
Paper: Chemical Biology of H2S Signaling through Persulfidation. Milos R. Filipovic, et al. Chem Rev. 2018 Feb 14;118(3):1253-1337. PMC6029264, F40

Caption: aReaction 1 generates cystathionine in the canonical transsulfuration pathway. Reactions 2–4 generate H2S from cysteine and/or homocysteine, and reaction 5 produces Cys-SSH from cystine.
